Glycan: Rhamnosyl-N-acetyl-glucosaminyl-decaprenyl diphosphate
KEGG glycan G13119
Also called: Dec-P-P-GlcNAc-Rha; Glycolipid 2; GL-2; (GlcNAc)1 (LRha)1 (PP-C50)1

Properties:
Mass: 349.3 (PP-C50)
Composition: (GlcNAc)1 (LRha)1 (PP-C50)1

Pathways:
Arabinogalactan biosynthesis - Mycobacterium (map00572)
Metabolic pathways (map01100)

Modules:
Galactofuranan biosynthesis, decaprenyl phosphate + UDP-GlcNAc (+ dTDP-Rha/UDP-Galf) => GL-5 (M00888)

Comment:
Same as: C20416
